HPr
Enterococcus faecalis, iPTMnet

Note: the organism is that of the substrates

Substrates (phosphorylation sites) (1):
- glpK: H231 (UniProt); PMID 3011747
